Pentose phosphate pathway in Escherichia coli (strain K12)

Class: Carbohydrate degradation

Member: Transketolase 1, gene tktA (b2935), UniProt P27302, EC 2.2.1.1
  D-sedoheptulose 7-phosphate + D-glyceraldehyde 3-phosphate = aldehydo-D-ribose 5-phosphate + D-xylulose 5-phosphate [RHEA:10508] PMID:17914867, PMID:32839604, PMID:7607225
  Cofactors: Mg(2+), Ca(2+), Mn(2+), Co(2+), thiamine diphosphate
  Regulation: Inhibited by 2'-methoxy-thiamine diphosphate, probably due to active site reorganization.
  Function: Catalyzes the transfer of a two-carbon ketol group from a ketose donor to an aldose acceptor, via a covalent intermediate with the cofactor thiamine pyrophosphate. Thus, catalyzes the reversible transfer of a two-carbon ketol group from sedoheptulose-7-phosphate to glyceraldehyde-3-phosphate, producing xylulose-5-phosphate and ribose-5-phosphate.
  Evidence for the pathway: curator inference
Member: Transketolase 2, gene tktB (b2465), UniProt P33570, EC 2.2.1.1
  D-sedoheptulose 7-phosphate + D-glyceraldehyde 3-phosphate <=> aldehydo-D-ribose 5-phosphate + D-xylulose 5-phosphate [RHEA:10508] PMID:8396116
  Cofactors: Mg(2+), Ca(2+), Mn(2+), Co(2+), thiamine diphosphate
  Evidence for the pathway: curator inference

Sub-pathway: D-ribose 5-phosphate from D-ribulose 5-phosphate (non-oxidative stage)
Step 1 of 1: Ribose-5-phosphate isomerase A, gene rpiA (b2914), UniProt P0A7Z0, EC 5.3.1.6
  aldehydo-D-ribose 5-phosphate = D-ribulose 5-phosphate [RHEA:14657] PMID:1104357, PMID:12517338
  Regulation: Inhibited by arabinose-5-phosphate, D-erythrose-4-phosphate and D-erythronic acid.
  Evidence for the pathway: by sequence model
Step 1 of 1: Ribose-5-phosphate isomerase B, gene rpiB (b4090), UniProt P37351, EC 5.3.1.6
  aldehydo-D-ribose 5-phosphate = D-ribulose 5-phosphate [RHEA:14657] PMID:1104357, PMID:18640127
  D-allose 6-phosphate = D-allulose 6-phosphate [RHEA:28430] PMID:18640127
  Regulation: Inhibited by iodoacetate and glucose 6-phosphate.

Sub-pathway: D-glyceraldehyde 3-phosphate and beta-D-fructose 6-phosphate from D-ribose 5-phosphate and D-xylulose 5-phosphate (non-oxidative stage)
Step 2 of 3: Transaldolase A, gene talA (b2464), UniProt P0A867, EC 2.2.1.2
  D-sedoheptulose 7-phosphate + D-glyceraldehyde 3-phosphate = D-erythrose 4-phosphate + beta-D-fructose 6-phosphate [RHEA:17053]
  Location: Cytoplasm
  Evidence for the pathway: by sequence model
Step 2 of 3: Transaldolase B, gene talB (b0008), UniProt P0A870, EC 2.2.1.2
  D-sedoheptulose 7-phosphate + D-glyceraldehyde 3-phosphate = D-erythrose 4-phosphate + beta-D-fructose 6-phosphate [RHEA:17053] PMID:18687684, PMID:7592346
  Regulation: Inhibited by Tris-HCl and phosphate buffer. Also competitively inhibited by sugars with L configuration at C2, such as D-arabinose-5-phosphate and L-glyceraldehyde.
  Location: Cytoplasm
  Function: Transaldolase involved in the non-oxidative phase in the pentose phosphate pathway (PubMed:18687684, PubMed:7592346, Ref.15). Catalyzes the reversible conversion of sedoheptulose-7-phosphate and D-glyceraldehyde 3-phosphate into erythrose-4-phosphate and beta-D-fructose 6-phosphate (PubMed:18687684, PubMed:27050126, PubMed:7592346, Ref.15). Transaldolase is important for the balance of metabolites in the pentose-phosphate pathway (PubMed:18687684, PubMed:7592346).

Sub-pathway: D-ribulose 5-phosphate from D-glucose 6-phosphate (oxidative stage)
Step 1 of 3: Glucose-6-phosphate 1-dehydrogenase, gene zwf (b1852), UniProt P0AC53, EC 1.1.1.49
  D-glucose 6-phosphate + NADP(+) = 6-phospho-D-glucono-1,5-lactone + NADPH + H(+) [RHEA:15841]
  Function: Catalyzes the oxidation of glucose 6-phosphate to 6-phosphogluconolactone.
  Function: Probable source of extracellular death factor (EDF, sequence Asn-Asn-Trp-Asn-Asn, NNWNN) following processing and amidation. This pentapeptide stimulates cell death mediated by MazF (PubMed:17962566). Artificial peptides with altered sequence show that NNGNN, GNWNG and NWN no longer stimulate MazF's endoribonuclease activity; other peptides (NNGN, GNWMM, NNWNG, NNNWNNN) retain MazF-stimulating activity. NNWNN, NNGN, GNWMM and NNWNG prevent cognate antitoxin MazE from inhibiting MazF; although NNNWNNN stimulates MazF it does not do so in the presence of MazE. EDF also stimulates ChpB's endoribonuclease activity in vitro; in this case NWN partially stimulates ChpB, whereas NNGNN, GNWNN, NNWNG, GNWNG and NNNWNNN do not. Only the wild-type EDF peptide prevents cognate antitoxin ChpS from inhibiting ChpB (PubMed:21419338).
  Evidence for the pathway: experimental (PMID:15113569)
Step 2 of 3: 6-phosphogluconolactonase, gene pgl (b0767), UniProt P52697, EC 3.1.1.31
  6-phospho-D-glucono-1,5-lactone + H2O = 6-phospho-D-gluconate + H(+) [RHEA:12556] PMID:15576773
  Function: Catalyzes the hydrolysis of 6-phosphogluconolactone to 6-phosphogluconate.
Step 3 of 3: 6-phosphogluconate dehydrogenase, decarboxylating, gene gnd (b2029), UniProt P00350, EC 1.1.1.44
  6-phospho-D-gluconate + NADP(+) = D-ribulose 5-phosphate + CO2 + NADPH [RHEA:10116] PMID:19686854
  Evidence for the pathway: curator inference (PMID:19686854)
